Organism: Burkholderia ambifaria (strain MC40-6)

Sub-pathway: L-glutamate 5-semialdehyde from L-glutamate
Step 1 of 2: Glutamate 5-kinase, gene proB (BamMC406_0512), UniProt B1YSU8, EC 2.7.2.11
  L-glutamate + ATP = L-glutamyl 5-phosphate + ADP [RHEA:14877]
  Location: Cytoplasm
  Evidence for the pathway: by sequence model
Step 2 of 2: Gamma-glutamyl phosphate reductase, gene proA (BamMC406_0578), UniProt B1YTB0, EC 1.2.1.41
  L-glutamate 5-semialdehyde + phosphate + NADP(+) = L-glutamyl 5-phosphate + NADPH + H(+) [RHEA:19541]
  Location: Cytoplasm
  Evidence for the pathway: by sequence model

Pathway: L-proline biosynthesis (amino-acid biosynthesis) in Burkholderia ambifaria (strain MC40-6).
